# pgpC, phosphatidylglycerophosphatase C, membrane bound (Escherichia coli K-12)

Lipid-related gene in the LIPID MAPS Proteome Database (LMP007761). Gene ID 947026. UniProt P0AD42.

Synonyms: ECK2558; JW5408; yfhB
Catalytic Activity: Phosphatidylglycerophosphate + H(2)O = phosphatidylglycerol + phosphate. {ECO:0000269 PubMed:21148555}.
Cofactor: Name=Mg(2+); Xref=ChEBI:CHEBI:18420; Evidence={ECO:0000269 PubMed:21148555};
Disruption Phenotype: No visible phenotype. Simultaneous deletion of pgpC and pgpA increases phosphatidylglycerophosphate (PGP) levels almost hundredfold relative to wild-type. In constrast, simultaneous deletion of pgpC and pgpB leads to a twofold increase of PGP levels. Lethal when combined with deletion of both pgpA and pgpB. {ECO:0000269 PubMed:21148555}.
Function: Lipid phosphatase which dephosphorylates phosphatidylglycerophosphate (PGP) to phosphatidylglycerol (PG). {ECO:0000269 PubMed:21148555}.
Pathway: Phospholipid metabolism; phosphatidylglycerol biosynthesis; phosphatidylglycerol from CDP-diacylglycerol: step 2/2.
Subcellular Location: Cell inner membrane {ECO:0000269 PubMed:21148555}; Single-pass membrane protein {ECO:0000269 PubMed:21148555}.
BioCyc pathways: cardiolipin biosynthesis I; cardiolipin biosynthesis III; phospholipid biosynthesis I
GO function: metal ion binding (IEA); phosphatidylglycerophosphatase activity (IMP)
GO process: dephosphorylation (IMP); glycerophospholipid biosynthetic process (IMP); phosphatidylglycerol biosynthetic process (IEA); phospholipid catabolic process (IEA)
GO component: integral component of plasma membrane (IDA)
Domains: HAD-SF_hydro_IF_YfhB; HAD-like domain